Allura Red AC Dye
Bos taurus, Comparative Toxicogenomics Database, MeSH C005915

Allura Red AC Dye binds to protein:
- ALB (PMID 27664607)
